Curated chemical-gene interactions, Comparative Toxicogenomics Database
Organism: organism not stated

The compound results in increased activity of protein:
- PPARA, PPARD (PMID 21484566)

Compound: 1-(carboxymethylthio)tetradecane (MeSH C062078)
